Processing, maturation and transport of vasopressin (AVP) hormone (Human).
Organism: Homo sapiens
Type: Gene Ontology causal activity model

Activities in causal order:
1. serine-type endopeptidase activity, enabled by PCSK1 [sequence similarity: GO_REF:0000024]
   input: AVP [GO_REF:0000024]
   part of: peptide hormone processing [GO_REF:0000024]
   directly positively regulates (+) step 2 (PAM peptidylglycine monooxygenase activity) [direct assay: PMID 7626024]
2. peptidylglycine monooxygenase activity, enabled by PAM [direct assay: PMID 2357221]
   input: AVP [GO_REF:0000024]
   part of: peptide amidation (part of protein maturation) [PMID 2357221]
   provides input for step 3 (PAM peptidylamidoglycolate lyase activity) [direct assay: PMID 2357221]
3. peptidylamidoglycolate lyase activity, enabled by PAM [direct assay: PMID 2357221]
   input: AVP [GO_REF:0000024]
   part of: peptide amidation (part of protein maturation) [PMID 2357221]
   provides input for step 4 (AVP protein carrier activity) [direct assay: PMID 2357221]
4. protein carrier activity, enabled by AVP [sequence similarity: GO_REF:0000024]
   input: AVP [GO_REF:0000024]
   occurs in: secretory granule [GO_REF:0000024]
   part of: hormone transport [GO_REF:0000024]
   directly positively regulates (+) step 5 (AVP hormone activity) [sequence similarity: GO_REF:0000024]
5. hormone activity, enabled by AVP [direct assay: PMID 33742150]
   input: AVPR2 [PMID 33742150]
   occurs in: extracellular region [PMID 33742150]
   part of: renal water absorption [PMID 33742150]

Gene products: AVP, AVPR2, PAM, PCSK1